Relations of Homo sapiens UVRAG in Comparative Toxicogenomics Database, through Pathway Commons
Gene-to-gene relations here were derived automatically, often by joining two papers through a shared chemical. They need not mean that one gene acts on the other.

UVRAG has its expression controlled by TFEB [PMID 29307831].
UVRAG has its state changed by AQP7 [PMID 11972053, 32406909]; AQP9 [PMID 11972053, 19341753, 32406909]; AS3MT [PMID 28537708, 32406909]; CTSL [PMID 23968587, 32406909]; GSTO1 [PMID 16930657, 32406909]; PNP [PMID 12928150, 19248796, 32406909]; SLCO1B1 [PMID 16479312, 32406909].
UVRAG is affected by (-)-epigallocatechin 3-gallate [PMID 22079256]; 9-cis-retinoic acid [PMID 15982314]; Arsenic [PMID 25304211]; Arsenic Trioxide [PMID 29307831]; Bisphenol B [PMID 34186270]; CGP 52608 [PMID 28238834]; FR900359 [PMID 37730182]; Lactic Acid [PMID 30851411]; N(alpha)-methyl-L-tryptophan [PMID 31054353]; N,N,N',N'-tetrakis(2-pyridylmethyl)ethylenediamine [PMID 12888634]; N-acetyl-L-cysteine [PMID 29307831]; aflatoxin B1 [PMID 30157460]; all-trans-retinoic acid [PMID 15982314]; arsenite(3-) [PMID 32406909]; asbestos [PMID 17297452]; benzo[a]pyrene [PMID 20064835, 21632981]; benzo[a]pyrene diol epoxide I [PMID 19150397]; bisphenol A [PMID 31601247]; bisphenol F [PMID 34186270]; butanal [PMID 26079696]; carbon disulfide [PMID 24887698]; cobalt dichloride [PMID 19376846]; cyclosporin A [PMID 25562108]; diazinon [PMID 22964155]; diethylstilbestrol [PMID 36621641].
UVRAG is affected by doxorubicin [PMID 29803840]; hydrogen peroxide [PMID 18951874]; imatinib methanesulfonate [PMID 35182693]; isotretinoin [PMID 15982314]; leflunomide [PMID 24136188, 28988120]; phenobarbital [PMID 19159669]; potassium chromate [PMID 22079256]; sodium chromate [PMID 16283527]; testosterone [PMID 33359661]; theophylline [PMID 18951874]; valproic acid [PMID 29154799]; zoledronic acid [PMID 24714768].
UVRAG is in a complex with G3BP1; RORA.